# RNA polymerase sigma-B factor
KEGG ortholog K03090
Symbol: sigB

## Functional classification
KEGG Orthology (KO) > Brite Hierarchies > Protein families: genetic information processing > Transcription machinery
Transcription machinery > Prokaryotic type > Bacterial type > RNA polymerase > Sigma factors

## Genes in model organisms
Bacillus subtilis subsp. subtilis 168: sigB
Mycobacterium tuberculosis H37Rv: sigF
Synechocystis sp. PCC 6803: rpoF

## Cross-references
COG: COG1191
GO: 0016987

## References
Bhaya D et al. The role of an alternative sigma factor in motility and pilus formation in the cyanobacterium Synechocystis sp. strain PCC6803. Proc Natl Acad Sci U S A 96:3188-93 (1999) PMID:10077659 [Synechocystis]
Huckauf J et al. Stress responses of Synechocystis sp. strain PCC 6803 mutants impaired in genes encoding putative alternative sigma factors. Microbiology 146 ( Pt 11):2877-89 (2000) PMID:11065366 [Synechocystis]
Hartkoorn RC et al. Sigma factor F does not prevent rifampin inhibition of RNA polymerase or cause rifampin tolerance in Mycobacterium tuberculosis. J Bacteriol 192:5472-9 (2010) doi:10.1128/JB.00687-10
